Mechanism mediating ceramide inhibitory action on insulin signaling in myotubes
Sustained Action of Ceramide on the Insulin Signaling Pathway in Muscle Cells. Rima Hage Hassan, et al. J Biol Chem. 2016 Feb 5;291(6):3019-3029. PMC4742763, FIGURE 8

The mechanism mediating ceramide inhibitory action on insulin signaling in myotubes. Palmitate-generated ceramide alters insulin signaling through two different ways in a time frame-dependent manner in myotubes. First, ceramide inhibits Akt via PP2A or atypical PKCs (aPKCs), and, later, ceramide acts negatively on IRS1 through activation of the PKR/JNK pathway.

Candidate Homo sapiens genes, from OCR of the figure and alias matching: PIK3CA, PIK3R6, PIK3R5, AKT3, AKT1, AKT2, PIK3CB, PIK3CD, MAPK10, PIK3CG, PIK3R4, EIF2AK2, IRS1, PIK3R3, MAPK8, MAPK9
